Globoside Fuc-Branched Forssman (d18:0)
=======================================

SwissLipids class SLM:000758262.
Synonyms: alpha-D-GalNAc-(1->3)-beta-D-GalNAc-(1->3)-(alpha-L-Fuc-(1->2)-beta-D-Gal-(1->3)-beta-D-GalNAc-(1->4))-alpha-D-Gal-(1->4)-beta-D-Gal-(1->4)-beta-D-Glc-(1<->1')-ceramide(d18:0)
Parent class: Globoside Fuc-Branched Forssman
Formula: C73H127N4O42R
SMILES: [C@@H]1([C@H](O[C@@H](O[C@@H]2[C@H]([C@@H](O[C@H]3[C@H](O[C@@H](O[C@@H]4[C@H](O[C@@H](OC[C@@H]([C@@H](CCCCCCCCCCCCCCC)O)NC(=O)*)[C@@H]([C@H]4O)O)CO)[C@@H]([C@H]3O)O)CO)O[C@@H]([C@@H]2O[C@@H]5O[C@@H]([C@H](O)[C@@H]([C@H]5NC(C)=O)O[C@H]6[C@@H]([C@H]([C@@H](O)[C@H](O6)CO)O)O[C@H]7[C@H]([C@@H]([C@@H]([C@@H](O7)C)O)O)O)CO)CO)O)[C@@H]([C@H]1O[C@@H]8[C@@H]([C@H]([C@@H](O)[C@H](O8)CO)O)NC(C)=O)NC(C)=O)CO)O
ChEBI: CHEBI:141193
Lipid structures in the class: 85